# Gtf2h1 (general transcription factor II H, polypeptide 1)

Organism: Mus musculus
Source: TRRUST v2
Content: regulatory links found by sentence-based text mining and checked by hand

Activated targets (1):
- Keap1 (kelch-like ECH-associated protein 1): PMID 20173742
